RHEA:42048: 3-hydroxybutanoyl-CoA + NAD(+) = acetoacetyl-CoA + NADH + H(+)

Left side:
- 3-hydroxybutanoyl-CoA [3-hydroxybutanoyl-CoA(4−)]: CHEBI:78611; formula C25H38N7O18P3S, charge -4; SMILES CC(O)CC(=O)SCCNC(=O)CCNC(=O)[C@H](O)C(C)(C)COP(=O)([O-])OP(=O)([O-])OC[C@H]1O[C@@H](n2cnc3c(N)ncnc32)[C@H](O)[C@@H]1OP(=O)([O-])[O-]
- NAD(+) [NAD(1−)]: CHEBI:57540; formula C21H26N7O14P2, charge -1; SMILES NC(=O)c1ccc[n+]([C@@H]2O[C@H](COP(=O)([O-])OP(=O)([O-])OC[C@H]3O[C@@H](n4cnc5c(N)ncnc54)[C@H](O)[C@@H]3O)[C@@H](O)[C@H]2O)c1
Right side:
- acetoacetyl-CoA [acetoacetyl-CoA(4−)]: CHEBI:57286; formula C25H36N7O18P3S, charge -4; SMILES CC(=O)CC(=O)SCCNC(=O)CCNC(=O)[C@H](O)C(C)(C)COP(=O)([O-])OP(=O)([O-])OC[C@H]1O[C@@H](n2cnc3c(N)ncnc32)[C@H](O)[C@@H]1OP(=O)([O-])[O-]
- NADH [NADH(2−)]: CHEBI:57945; formula C21H27N7O14P2, charge -2; SMILES NC(=O)C1=CN([C@@H]2O[C@H](COP(=O)([O-])OP(=O)([O-])OC[C@H]3O[C@@H](n4cnc5c(N)ncnc54)[C@H](O)[C@@H]3O)[C@@H](O)[C@H]2O)C=CC1
- H(+) [hydron]: CHEBI:15378; formula H, charge 1; SMILES [H+]
Reaction SMILES (left to right): CC(O)CC(=O)SCCNC(=O)CCNC(=O)[C@H](O)C(C)(C)COP(=O)([O-])OP(=O)([O-])OC[C@H]1O[C@@H](N2C=NC3=C2N=CN=C3N)[C@H](O)[C@@H]1OP(=O)([O-])[O-].NC(=O)C1=CC=C[N+]([C@@H]2O[C@H](COP(=O)([O-])OP(=O)([O-])OC[C@H]3O[C@@H](N4C=NC5=C4N=CN=C5N)[C@H](O)[C@@H]3O)[C@@H](O)[C@H]2O)=C1>>CC(=O)CC(=O)SCCNC(=O)CCNC(=O)[C@H](O)C(C)(C)COP(=O)([O-])OP(=O)([O-])OC[C@H]1O[C@@H](N2C=NC3=C2N=CN=C3N)[C@H](O)[C@@H]1OP(=O)([O-])[O-].NC(=O)C1=CN([C@@H]2O[C@H](COP(=O)([O-])OP(=O)([O-])OC[C@H]3O[C@@H](N4C=NC5=C4N=CN=C5N)[C@H](O)[C@@H]3O)[C@@H](O)[C@H]2O)C=CC1.[H+]
Status: approved, chemically balanced.

Enzymes curated in Swiss-Prot (4 proteins, 3 organisms):
- Mycobacterium tuberculosis (strain ATCC 25618 / H37Rv): fabG4, 3-oxoacyl-[acyl-carrier-protein] reductase [NADH] (I6Y778; physiological direction right-to-left; experimental; PMID:21081168, PMID:23163771); fadB2, 3-hydroxybutyryl-CoA dehydrogenase (P9WNP7; physiological direction left-to-right and right-to-left; experimental; PMID:20378648)
- Mycobacterium tuberculosis (strain CDC 1551 / Oshkosh): fadB2, 3-hydroxybutyryl-CoA dehydrogenase (P9WNP6; by similarity)
- Syntrophomonas wolfei subsp. wolfei (strain DSM 2245B / Goettingen): Swol_1935, 3-hydroxybutyryl-CoA dehydrogenase (Q0AVM2; curator inference; PMID:23468890)

Literature: PMID:12917011, PMID:20378648
